Pathway figure: Myxalamid biosynthetic pathway: The pathway is composed of six PKS modules (MxaBl-MxaF) and one terminal NRPS module (MxaA) containing a reductase domain (in red)
Paper: Computational structural enzymology methodologies for the study and engineering of fatty acid synthases, polyketide synthases and nonribosomal peptide synthetases. Andrew J. Schaub, et al. Methods Enzymol. ;622:375-409. PMC7197764, F12
